Organism: Homo sapiens

Regulation collected from pathway and interaction resources:
MAPK1 (Mitogen-activated protein kinase 1) activates [this gene product] [ACSN, Cui2007, ELM, HINT, HPRD, HuRI, IntAct, Kinexus, Lit-BM-17, PhosphoSite, SIGNOR, Wang, iPTMnet; PMID 10601235, 11431469, 11940578, 12040186, 12697810, 12738796, 12792650, 15173823, 15187187, 15547943, 16039586, 16227978, 17052211, 17255949, 18039929, 18775330, 19091303, 19541618, 19565474, 20080742, 10655591, 23047924, 10922375, 32707033, 33961781, 9155017, 32296183, 10022874]
MAPK3 (Mitogen-activated protein kinase 3) activates [this gene product] [ACSN, BioGRID, Cui2007, HINT, HPRD, HPRD-phos, Kinexus, PhosphoNetworks, PhosphoPoint, PhosphoSite, SIGNOR, SignaLink3, Wang, iPTMnet, phosphoELM; PMID 10601235, 11431469, 11940578, 12040186, 12697810, 12738796, 12792650, 15173823, 15187187, 15547943, 16039586, 16227978, 17052211, 17255949, 18039929, 18775330, 19091303, 19541618, 19565474, 20080742, 8226933, 8388392, 9155017, 9604935, 9155018, 32707033, 10022874, 23331499]
MAPK14 (Mitogen-activated protein kinase 14) activates [this gene product] [ACSN, Cui2007, ELM, HINT, HPRD, InnateDB, IntAct, Kinexus, Lit-BM-17, PhosphoSite, SIGNOR, SPIKE, SignaLink3, Wang, iPTMnet; PMID 11274345, 12738796, 15187187, 18039929, 10655591, 23047924, 10922375, 32707033, 33961781, 9155018, 11157753, 20936779, 10022874, 23455922, 23602568, 26186194, 9155017, 15550948, 23331499]
MAPK11 (Mitogen-activated protein kinase 11) activates [this gene product] [ACSN, Cui2007, Wang; PMID 11274345, 12738796, 15187187, 18039929]
SGK1 (Serine/threonine-protein kinase Sgk1) inhibits [this gene product] [PhosphoSite, SIGNOR; PMID 27413184, 28545025]
PAK2 (Serine/threonine-protein kinase PAK 2) inhibits (majority of sources) or activates [this gene product] [HPRD, HPRD-phos, Kinexus, PhosphoPoint, PhosphoSite, SIGNOR, Wang, iPTMnet, phosphoELM; PMID 15234964]
PPP2CA (Serine/threonine-protein phosphatase 2A catalytic subunit alpha isoform) inhibits [this gene product] [SIGNOR; PMID 20927323]
AR (Androgen receptor) regulates transcription of [this gene product] [HTRIdb; PMID 20610535]
ESR1 (Estrogen receptor) regulates transcription of [this gene product] [HTRIdb; PMID 18414489]
FOXP3 (Forkhead box protein P3) regulates transcription of [this gene product] [HTRIdb; PMID 20554955]
118598754 inhibits [this gene product] [SIGNOR; PMID 29526098]
Phosphorylation at Ser39 by PAK2 [HPRD, KEA, PhosphoSite, SIGNOR; PMID 15234964]
Phosphorylation at Thr209 by MAPK14 [PhosphoSite]
Phosphorylation at Thr214 by MAPK14 [PhosphoSite]
Dephosphorylation at Thr250 by PPP2CA [SIGNOR; PMID 20927323]
Phosphorylation at Thr250 by MAPK14 [HPRD, KEA, PhosphoSite, SIGNOR; PMID 10022874, 9155017]; MAPK3 [KEA, PhosphoNetworks; PMID 10022874]; PPP2CA [SIGNOR; PMID 20927323]; MAPK1 [KEA; PMID 10022874]
Dephosphorylation at Thr255 by PPP2CA [SIGNOR; PMID 20927323]
Phosphorylation at Thr255 by MAPK14 [HPRD, KEA, PhosphoSite, SIGNOR; PMID 10022874, 9155017]; MAPK3 [KEA, PhosphoNetworks; PMID 10022874]; PPP2CA [SIGNOR; PMID 20927323]; MAPK1 [HPRD, KEA, PhosphoSite; PMID 10022874]
Phosphorylation at Ser352 by SGK1 [SIGNOR; PMID 28545025]
Phosphorylation at Ser353 by SGK1 [PhosphoSite]; PRKAA1 [PhosphoSite]
Phosphorylation at Thr385 by MAPK3 [HPRD, KEA, PhosphoNetworks, PhosphoSite, SIGNOR, phosphoELM; PMID 9155018]
Binding partners, no direction known: CREBBP [SPIKE; PMID 20936779]; DNAJC7 [SPIKE; PMID 20936779]; HSP90AB1 [SPIKE; PMID 20936779]; [this gene product] [HINT, HPRD; PMID 16917500, 29497019, 35271311, 9878069]; MKNK2 [Cui2007, Wang]; PRKDC [SPIKE; PMID 20936779]

Intercellular roles and location: intracellular, receptor, transmembrane
SIGNOR pathways: PI3K/AKT Signaling
NetPath pathways: Interleukin-2 (IL-2)
SignaLink pathways: WNT

Target: MKNK1
Identifier: Q9BUB5
Protein name: MAP kinase-interacting serine/threonine-protein kinase 1